Epithienamycin F (cpd17533) in ModelSEED biochemistry

formula C13H16N2O8S2, charge -2; SMILES CC(=O)NCCSC1=C(C(=O)[O-])N2C(=O)[C@@H]([C@H](C)OS(=O)(=O)[O-])[C@H]2C1; InChIKey HZYSJDYRQDXUAB-IONOHQLYSA-L

KEGG C17399

Formed in:
- Acetyl-CoA + Deacetyl MM 17880 <=> CoA + H+ + Epithienamycin F (rxn40477)
Consumed in:
- O2 + 2-Oxoglutarate + Epithienamycin F => H2O + CO2 + Succinate + MM13902 (rxn40472)